Organism: Methanococcus vannielii (strain ATCC 35089 / DSM 1224 / JCM 13029 / OCM 148 / SB)

Sub-pathway: GMP from XMP (L-Gln route)
Step 1 of 1: GMP synthase [glutamine-hydrolyzing] subunit A, gene guaAA (Mevan_0756), UniProt A6UQ90, EC 6.3.5.2
  XMP + L-glutamine + ATP + H2O = GMP + L-glutamate + AMP + diphosphate + 2 H(+) [RHEA:11680]
  Function: Catalyzes the synthesis of GMP from XMP.
  Evidence for the pathway: by sequence model
Step 1 of 1: GMP synthase [glutamine-hydrolyzing] subunit B, gene guaAB (Mevan_0027), UniProt A6UN70, EC 6.3.5.2
  XMP + L-glutamine + ATP + H2O = GMP + L-glutamate + AMP + diphosphate + 2 H(+) [RHEA:11680]
  Function: Catalyzes the synthesis of GMP from XMP.
  Evidence for the pathway: by sequence model

Pathway: GMP biosynthesis (purine metabolism) in Methanococcus vannielii (strain ATCC 35089 / DSM 1224 / JCM 13029 / OCM 148 / SB).
